SERPINB12: innate immunity interactions
Curated in InnateDB. Organism: Homo sapiens.

BMI1 interacts with SERPINB12 (physical association). coimmunoprecipitation, epithelial cell, prostate gland, PMID 24457600; affinity chromatography technology, PMID 24457600
EZH2 interacts with SERPINB12 (physical association). anti bait coimmunoprecipitation, epithelial cell, prostate gland, PMID 24457600; affinity chromatography technology, PMID 24457600